SUF9 (SGD:S000006681)
GO-CAM causal activity model. Organism: Saccharomyces cerevisiae S288C.

Annotated activities:
- SUF9 acts in translational elongation [PMID 9023104]
- SUF9 has triplet codon-amino acid adaptor activity [PMID 9023104]
Other statements:
- SUF9 (located in cytosol) [PMID 9023104]